Organism: Saccharomyces cerevisiae
Category: Metabolite Pathway / Metabolic

Summary:
The degradation of L-leucine starts either in the mitochondria or the cytosol. L-leucine reacts with 2-oxoglutarate through a branch-chain amino acid aminotransferase resulting in the release of ketoleucine and glutamate. The latter compound reacts with ketoisocaproate decarboxylase resulting in the release of carbon dioxide and 3-methylbutanal. The latter compound can then be turned into 3-methylbutanol through a alcohol dehydrogenase

Reactions:
1. Oxoglutaric acid + L-Leucine => L-Glutamic acid + Ketoleucine; catalysed by Branched-chain-amino-acid aminotransferase, mitochondrial (BAT1)
2. Transport: Ketoleucine [Mitochondrial Inner Membrane] => Ketoleucine [Cytosol]
3. Hydrogen Ion + Ketoleucine => Iso-Valeraldehyde + Carbon dioxide; catalysed by ketoisocaproate decarboxylase / decarboxylase (THI3, ARO10); EC 4.1.1.-
4. NADH + Iso-Valeraldehyde + Hydrogen Ion <=> Isopentanol + NAD; catalysed by alcohol dehydrogenase (ADH7, ADH6)
5. Oxoglutaric acid + L-Leucine => L-Glutamic acid + Ketoleucine; catalysed by Branched-chain-amino-acid aminotransferase, cytosolic (BAT2)

Proteins:
alcohol dehydrogenase subunit I (ADH7, P25377); alcohol dehydrogenase subunit 2 (ADH6, Q04894); Branched-chain-amino-acid aminotransferase, cytosolic (BAT2, P47176); Branched-chain-amino-acid aminotransferase, mitochondrial (BAT1, P38891); Decarboxylase (ARO10, Q06408); ketoisocaproate decarboxylase / decarboxylase (THI3, Q07471)

Metabolites:
Carbon dioxide; Hydrogen Ion; Iso-Valeraldehyde; Isopentanol; Ketoleucine; L-Glutamic acid; L-Leucine; NAD; NADH; Oxoglutaric acid

References:
PMID 10989420, PMID 12499363, PMID 9748245, PMID 8702755, PMID 8798704, PMID 8091229, PMID 24374639, PMID 8641269, PMID 9169867, PMID 1624458, PMID 15933030, PMID 1574125, PMID 12423374, PMID 9169872, PMID 12554944

Pathway: Leucine Degradation (SMP0002389, PW002490)